Organism: Homo sapiens

## Subunits
Ig mu chain C region (IGHM, UniProt P01871). IgM antibodies play an important role in primary defense mechanisms. They have been shown to be involved in early recognition of external invaders like bacteria and viruses, cellular waste and modified self, as well as in recognition and elimination of precancerous and cancerous lesions. The membrane-bound form is found in the majority of normal B-cells alongside with IgD. Membrane-bound IgM induces the phosphorylation of CD79A and CD79B by the Src family of protein tyrosine kinases. It may cause death of cells by apoptosis. It is also found in soluble form, which represents about 30% of the total serum immunoglobulins where it is found almost exclusively as a homopentamer. After the antigen binds to the B-cell receptor, the secreted form is secreted in large amounts.
Immunoglobulin lambda-like polypeptide 1 (IGLL1, UniProt P15814). Critical for B-cell development.
Immunoglobulin iota chain (VPREB1, UniProt P12018). Associates with the Ig-mu chain to form a molecular complex that is expressed on the surface of pre-B-cells. This complex presumably regulates Ig gene rearrangements in the early steps of B-cell differentiation.

Enzyme or complex: IGHM-VPREB1-IGLL1 complex